Defective MTRR causes HMAE

Organism: Homo sapiens
Source: Reactome R-HSA-3359467

Defects in MTRR cause methylcobalamin deficiency type E (cblE; methionine synthase reductase deficiency; MIM:236270) (Wilson et al. 1999). Patients with cblE exhibit megaloblastic anemia and hyperhomocysteinemia. SAM is used as a methyl donor in many biological reactions and demethylation of SAM produces S-adenosylhomocysteine, which is deadenosylated to form homocysteine. Homocysteine remethylation is carried out by MTR, which requires MTRR to maintain enzyme-bound cobalamin (Cbl) in its active form; but in cblE patients, MTR becomes inactivated and thus homocysteine accumulates.
References, PMID: 10484769

Part of: Defects in cobalamin (B12) metabolism

Steps:

Step 1. Defective MTRR does not convert cob(II)alamin to MeCbl
Failed reaction: it does not take place, and no products form. Normal inputs: NADPH + 2 mutant MTRR:MTR(cob(II)alamin) + 2 SAM
Takes place in: cytosol
Methionine synthase reductase (MTRR), in a stable complex with methionine synthase (MTR), catalyzes the reduction of cob(II)alamin to methylcobalamin (MeCbl), the cofactor form required for MTR activity. This reductive methylation reaction uses S adenosylmethionine (AdoMet, SAM) as a methyl donor. MTRR requires 1 FMN and 1 FAD per subunit for activity (Wolthers & Scrutton 2007, Wolthers & Scrutton 2009).
An important role for this reaction in the cell is maintenance of the pool of MeCbl-associated MTR. At a low rate, cobalamin bound to MTR is spontaneously oxidized to form cob(II)alamin. When this happens, MTRR this reductive methylation reaction restores cob(II)alamin to MeCbl (Hall et al. 2000).
Defects in MTRR cause methylcobalamin deficiency type E (cblE; MIM:236270) (Wilson et al. 1999). Patients with cblE exhibit megaloblastic anemia and hyperhomocysteinemia. AdoMet is used as a methyl donor in many biological reactions and its demethylation produces homocysteine. Remethylation is carried out by MTR in conjunction with MTRR but in cblE patients, MTR bound cobalamin cannot be reduced by defective MTRR to form a functional enzyme thus homocysteine accumulates. Mutations in MTRR that cause cblE include Leu576del (Leclerc et al. 1998) and S454L (Zavadakova et al. 2005). In terms of frequency, the most common MTRR mutation is a c.903+469C>T mutation which creates a novel splice site deep in an intron and results in inclusion of a 140 bp insertion in MTRR mRNA (Homolova et al. 2010). Wilson et al. showed that a 66A G polymorphism, resulting in an Ile22Met (I22M) substitution, is associated with susceptibility to folate sensitive neural tube defects (FS NTD; MIM:601634) (Wilson et al. 1999b, Doolin et al. 2002). Serum deficiency of vitamin B12 increased the effect.
Where:
  mutant MTRR:MTR(cob(II)alamin) = complex of mutant MTRR:FMN:FAD, MTR:Zn2+:cob(II)alamin
  mutant MTRR:FMN:FAD = complex of FAD(3-), FMN, MTRR mutants
  MTRR mutants = any of MTRR L576del, MTRR S454L, MTRR I22M
  MTRR L576del: with Deletion of residues 576 to 576
  MTR:Zn2+:cob(II)alamin = complex of MTR, B12r, Zn2+
  B12r = cob(II)alamin
  SAM = S-adenosyl-L-methionine zwitterion
References, PMID: 12555939, 10444342, 17892308, 20120036, 12375236, 19243433, 17477549, 10484769, 9501215, 15714522

Members (2): MTR, MTRR